Reaction: thromboxane A2 (MNXM1445) [side 1] + H2O (WATER) [side 1] = 11-dehydrothromboxane B2 (MNXM741656) [side 2]
Not balanced or not checked. Transport between compartments.

The same reaction in each source database:
- BiGG: 2 H+ [cytosol] + 11-dehydrothromboxane B2 [cytosol] = H2O H2O [endoplasmic reticulum] + Thromboxane A2 [endoplasmic reticulum]

Names: RE3477

Source identifiers: BiGG RE3477C
MetaNetX MNXR103920
